TMEM82 (Homo sapiens): relations recorded in Comparative Toxicogenomics Database

TMEM82 is affected by N-Nitrosopyrrolidine [PMID 32234424]; O-methyleugenol [PMID 32234424]; benzo[a]pyrene [PMID 27901495, 32234424]; valproic acid [PMID 29154799].